8-nitroguanine
Homo sapiens, Comparative Toxicogenomics Database, MeSH C095838

Effects on cell and tissue processes:
- [Methylene Chloride results in increased cellular response to DNA damage stimulus] which results in increased abundance of 8-nitroguanine, in Bile Ducts, Epithelial Cells, Cell Line, Transformed (PMID 34280354)
- [[Arsenicals results in increased reactive nitrogen species metabolic process] which results in increased depurination] which results in increased abundance of 8-nitroguanine, in Urine (PMID 28025110)
- [[2,2',4,4'-tetrabromodiphenyl ether co-treated with [sodium arsenite results in increased abundance of Arsenic]] results in increased DNA modification] which results in increased abundance of 8-nitroguanine, in Liver, Cell Line, Transformed (PMID 39922519)
- [Arsenic results in increased DNA modification] which results in increased abundance of 8-nitroguanine, in Lymphocytes, Cell Line (PMID 35490796)
- [Asbestos, Amphibole results in increased DNA modification] which results in increased abundance of 8-nitroguanine, in Lung (PMID 24598051)
- Folic Acid inhibits the reaction [[Arsenic results in increased DNA modification] which results in increased abundance of 8-nitroguanine], in Lymphocytes, Cell Line (PMID 35490796)
- S-Adenosylmethionine inhibits the reaction [[Arsenic results in increased DNA modification] which results in increased abundance of 8-nitroguanine], in Lymphocytes, Cell Line (PMID 35490796)
